Diagram of muscle‐growth signaling pathway and differentially expressed genes, thus summarizing the effect of thermal gradient on muscle growth
Influences of thermal environment on fish growth. Sebastián Boltaña, et al. Ecol Evol. 2017 Sep;7(17):6814-6825. PMC5587470, F7

Diagram of muscle‐growth signaling pathway and differentially expressed genes, thus summarizing the effect of thermal gradient on muscle growth. Signaling pathway diagrams for (a) hyperplasic and (b) hypertrophic transcription events in skeletal muscle. IGF complexes mediating interactions with IGF‐IR at the plasma membrane trigger a signaling cascade that links mRNA activation/inhibition through phosphorylation/dephosphorization events

Candidate Homo sapiens genes, from OCR of the figure and alias matching: IGF2, IGF1, IGF1R, MEF2A, MTOR
